Pathway figure: Phosphate depletion in insulin-insensitive skeletal muscle drives AMPD activation and sarcopenia in chronic kidney disease
Paper: Phosphate depletion in insulin-insensitive skeletal muscle drives AMPD activation and sarcopenia in chronic kidney disease. Ana Andres-Hernando, et al. iScience. 2023 Apr 21;26(4):106355. PMC10040733, F5

Caption: Potential mechanism or kidney-muscle interplay in the progression of CKD and sarcopeniaIn CKD, reduced clearance elevates plasma levels of urea. In turn, increased uremia impairs insulin action on the skeletal muscle leading to a reduction of both insulin-dependent glucose and phosphate uptake causing metabolic dysregulation. Hyperphosphatemia is then the consequence of both reduced renal clearance and low uptake by the skeletal muscle. Metabolic dysregulation in the skeletal muscle is characterized by low phosphate, reduced glucose oxidation and protein synthesis and overall low ATP and phosphocreatine levels with AMPD1 activation. Hyperactive AMPD1, in turn, decreases the amount of AMP while promoting the formation of uric acid in the purine degradation pathway. As a result of a negative energy balance in the muscle, inflammation and protein turnover is manifest thus leading to muscle atrophy. In consequence, muscle-derived products from protein catabolism and AMPD1 activation are released to the circulation to further contribute to the progression of CKD.
